Transcriptome Profiling and Molecular Pathway Analysis of Genes in Association with Salinity Adaptation in Nile Tilapia Oreochromis niloticus
Transcriptome Profiling and Molecular Pathway Analysis of Genes in Association with Salinity Adaptation in Nile Tilapia Oreochromis niloticus . Zhixin Xu, et al. PLoS One. 2015;10(8):e0136506. PMC4548949, F4

(A): cytoskeleton; (B): PI3K signaling pathways; (C): endoplasmic reticulum activity; (D): lipid and glycerophospholipid metabolism; (E): carbohydrates and pyruvate metabolism; and (F): steroid hormone metabolism and oxidative stress. The red balls represent up-regulated genes, while the green balls represent down-regulated genes. The connections of genes were generated from the data analysis consist of GO analysis and KEGG pathway. The solid lines represent the relationships between the genes. The dashed lines represent the genes that have an indirect effect. The arrow represents activation. The flathead represents suppression. ‘a’ represents activation; ‘b’ represents binding; and ‘c’ represents compound. The abbreviation ‘dep’ represents phosphorylation; ‘dis’ represents dissociation; and ‘inh’ represents inhibition.

Text mining of the figure suggests these Homo sapiens genes: COL11A1, PRKCZ, ACTB, CAPN2, IRS1, PDIA4, DNAJB1, PDGFRB, FGF1, THBS1, IGF1R, FGF19, APOE, MMP2, CPT1A, ADRB2, JUN, PTDSS2, DCN, TLR2, PHOSPHO1, PISD, LIPG, CBR1, CYP17A1, ALDOA, CYP2A13, GFPT2, HK2, GCK, BHMT, NPR1, NME1
